EC 3.1.1.74: cutinase (BRENDA) (part 9 of 10)
Reaction: cutin + H2O = 2 cutin monomers

Protein in Thermobifida cellulosilytica DSM 44535: Thc_Cut1 and Thc_Cut2 [Herrero Acero 2011]; cut1 (E9LVH8), cut2 (E9LVH9) (cut1 (E9LVH8): Cut1; cut2 (E9LVH9): Cut2) [Herrero Acero 2013]
Substrates and products in Thermobifida cellulosilytica DSM 44535: 4-nitrophenyl acetate + H2O -> 4-nitrophenol + acetate [Herrero Acero 2011, Herrero Acero 2013]; 4-nitrophenyl butyrate + H2O -> 4-nitrophenol + butyrate [Herrero Acero 2011, Herrero Acero 2013]; substrate binding, modelling and docking study, overview [Herrero Acero 2011]; poly(ethylene terephthalate) + H2O -> mono-(2-hydroxyethyl) terephthalate + terephthalic acid (product: no formation of bis(2-hydroxyethyl) terephthalate, terephthalic acid is the major hydrolysis product for Thc_Cut1, whereas for Thc_Cut2, mono-(2-hydroxyethyl) terephthalate is the most abundant product) [Herrero Acero 2011]; bis(benzoyloxyethyl) terephthalate + H2O -> terephthalate + benzoic acid + 2-hydroxyethylbenzoate + mono-(2-hydroxyethyl) terephthalate + bis-(2-hydroxyethyl) terephthalate [Herrero Acero 2013]; bis(benzoyloxyethyl) terephthalate + H2O -> terephthalate + benzoic acid + 2-hydroxyethylbenzoate + mono-(2-hydroxyethyl) terephthalate + bis-(2-hydroxyethyl) terephthalate (product: product ratios of wild-type and mutant enzymes, overview) [Herrero Acero 2013]; polyethyleneterephthalate + H2O -> terephthalate + benzoic acid + 2-hydroxyethylbenzoate + mono-(2-hydroxyethyl)terephthalate + bis-(2-hydroxyethyl)terephthalate [Herrero Acero 2013]; polyethyleneterephthalate + H2O -> terephthalate + benzoic acid + 2-hydroxyethylbenzoate + mono-(2-hydroxyethyl)terephthalate + bis-(2-hydroxyethyl)terephthalate (product: product ratios of wild-type and mutant enzymes, overview) [Herrero Acero 2013]

Protein in Thermobifida fusca DSM 44342: Thf42_Cut1 [Herrero Acero 2011]; Cut1 [Chen 2013]
Natural substrates and products in Thermobifida fusca DSM 44342: cutin + H2O -> cutin monomers (cutinases perform their catalysis in two discrete steps, with a covalent intermediate that links the catalytic serine to the carbonyl group of the ester being hydrolyzed) [Chen 2013]; cutinases are capable of catalyzing esterification and transesterification [Chen 2013]
Substrates and products in Thermobifida fusca DSM 44342: 4-nitrophenyl acetate + H2O -> 4-nitrophenol + acetate [Herrero Acero 2011, Chen 2013]; 4-nitrophenyl butyrate + H2O -> 4-nitrophenol + butyrate [Herrero Acero 2011, Chen 2013]; substrate binding, modelling and docking study,overview [Herrero Acero 2011]; poly(ethylene terephthalate) + H2O -> mono-(2-hydroxyethyl) terephthalate + terephthalic acid (product: no formation of bis(2-hydroxyethyl) terephthalate. Terephthalic acid is the major hydrolysis product for Thf42_Cut1) [Herrero Acero 2011]; cutin + H2O -> cutin monomers [Chen 2013]

Protein in Arabidopsis: studied in [Takahashi 2010]
Function in Arabidopsis: physiological function (ectopic expression of CDEF1 driven by the 35S promoter causes fusion of organs, including leaves, stems and flowers, and increased surface permeability) [Takahashi 2010]
Source tissue in Arabidopsis: pollen [Takahashi 2010]
Subunits in Arabidopsis: x * 39200, calculated from sequence [Takahashi 2010]
Molecular weight in Arabidopsis: 39200 Da (sequence analysis) [Takahashi 2010]
Names used in Arabidopsis: CDEF1 [Takahashi 2010]; cuticle destructing factor 1 [Takahashi 2010]; cutinase [Takahashi 2010]

Protein in Alternaria consortialis / Bipolaris maydis / Helminthosporium sativum / Penicillium citrinum / Rhizoctonia solani: studied in [Chen 2013]
Natural substrates and products in Alternaria consortialis / Bipolaris maydis / Helminthosporium sativum / Penicillium citrinum / Rhizoctonia solani: cutin + H2O -> cutin monomers [Chen 2013]; cutinases are capable of catalyzing esterification and transesterification [Chen 2013]
Function in Alternaria consortialis / Bipolaris maydis / Helminthosporium sativum / Penicillium citrinum / Rhizoctonia solani: evolution (cutinases are serine hydrolases that belong to the alpha/beta-hydrolase superfamily, which is divided into 2 eukaryotic and one prokaryotic subgroup, phylogenetic tree, overview. They possess a classical Ser-His-Asp catalytic triad, in which the catalytic serine is exposed to solvent. Because cutinases lack the hydrophobic lid that covers the active site serine in true lipases, the cutinase active site is large enough to accommodate the high-molecular-weight substrate cutin, and some of them can also hydrolyse high-molecular-weight synthetic polyesters) [Chen 2013]; malfunction (specific inhibition of the enzyme blocks infectivity in several pathogen/host systems) [Chen 2013]; the enzyme possesses a classical Ser-His-Asp catalytic triad, in which the catalytic serine is exposed to solvent [Chen 2013]; physiological function (role of cutinase in the infection of plants by fungi. Fungal spores landing on the plant cuticle respond to cutin monomers by expressing cutinase) [Chen 2013]
Localisation in Alternaria consortialis / Bipolaris maydis / Helminthosporium sativum / Penicillium citrinum / Rhizoctonia solani: extracellular [Chen 2013]

Protein in Moesziomyces antarcticus: M9M134 (gene PANT_9c00247; gene PANT_9c00247) [Chen 2013]
Natural substrates and products in Moesziomyces antarcticus: cutin + H2O -> cutin monomers [Chen 2013]; cutinases are capable of catalyzing esterification and transesterification [Chen 2013]
Function in Moesziomyces antarcticus: evolution (cutinases are serine hydrolases that belong to the alpha/beta-hydrolase superfamily, which is divided into 2 eukaryotic and one prokaryotic subgroup, phylogenetic tree, overview. They possess a classical Ser-His-Asp catalytic triad, in which the catalytic serine is exposed to solvent. Because cutinases lack the hydrophobic lid that covers the active site serine in true lipases, the cutinase active site is large enough to accommodate the high-molecular-weight substrate cutin, and some of them can also hydrolyse high-molecular-weight synthetic polyesters) [Chen 2013]; malfunction (specific inhibition of the enzyme blocks infectivity in several pathogen/host systems) [Chen 2013]; the enzyme possesses a classical Ser-His-Asp catalytic triad, in which the catalytic serine is exposed to solvent [Chen 2013]; physiological function (role of cutinase in the infection of plants by fungi. Fungal spores landing on the plant cuticle respond to cutin monomers by expressing cutinase) [Chen 2013]
Localisation in Moesziomyces antarcticus: extracellular [Chen 2013]

Protein in Penicillium sp.: the organism harbors one cutinase [Chen 2013]
Natural substrates and products in Penicillium sp.: cutin + H2O -> cutin monomers [Chen 2013]; cutinases are capable of catalyzing esterification and transesterification [Chen 2013]
Function in Penicillium sp.: evolution (cutinases are serine hydrolases that belong to the alpha/beta-hydrolase superfamily, which is divided into 2 eukaryotic and one prokaryotic subgroup, phylogenetic tree, overview. They possess a classical Ser-His-Asp catalytic triad, in which the catalytic serine is exposed to solvent. Because cutinases lack the hydrophobic lid that covers the active site serine in true lipases, the cutinase active site is large enough to accommodate the high-molecular-weight substrate cutin, and some of them can also hydrolyse high-molecular-weight synthetic polyesters) [Chen 2013]; malfunction (specific inhibition of the enzyme blocks infectivity in several pathogen/host systems) [Chen 2013]; the enzyme possesses a classical Ser-His-Asp catalytic triad, in which the catalytic serine is exposed to solvent [Chen 2013]; physiological function (role of cutinase in the infection of plants by fungi. Fungal spores landing on the plant cuticle respond to cutin monomers by expressing cutinase) [Chen 2013]
Localisation in Penicillium sp.: extracellular [Chen 2013]

Protein in Pyrenopeziza brassicae: pbc1 (Q9Y7G8) (Cut1; gene cut1, the organism harbors one cutinase) [Chen 2013]
Natural substrates and products in Pyrenopeziza brassicae: cutin + H2O -> cutin monomers [Chen 2013]; cutinases are capable of catalyzing esterification and transesterification [Chen 2013]
Function in Pyrenopeziza brassicae: evolution (cutinases are serine hydrolases that belong to the alpha/beta-hydrolase superfamily, which is divided into 2 eukaryotic and one prokaryotic subgroup, phylogenetic tree, overview. They possess a classical Ser-His-Asp catalytic triad, in which the catalytic serine is exposed to solvent. Because cutinases lack the hydrophobic lid that covers the active site serine in true lipases, the cutinase active site is large enough to accommodate the high-molecular-weight substrate cutin, and some of them can also hydrolyse high-molecular-weight synthetic polyesters) [Chen 2013]; malfunction (specific inhibition of the enzyme blocks infectivity in several pathogen/host systems) [Chen 2013]; the enzyme possesses a classical Ser-His-Asp catalytic triad, in which the catalytic serine is exposed to solvent [Chen 2013]; physiological function (role of cutinase in the infection of plants by fungi. Fungal spores landing on the plant cuticle respond to cutin monomers by expressing cutinase) [Chen 2013]
Localisation in Pyrenopeziza brassicae: extracellular [Chen 2013]

Protein in Streptomyces badius: studied in [Chen 2013]
Natural substrates and products in Streptomyces badius: cutin + H2O -> cutin monomers [Chen 2013]; cutinases are capable of catalyzing esterification and transesterification [Chen 2013]
Substrates and products in Streptomyces badius: 4-nitrophenyl butyrate + H2O -> 4-nitrophenol + butyrate [Chen 2013]
Function in Streptomyces badius: evolution (cutinases are serine hydrolases that belong to the alpha/beta-hydrolase superfamily, which is divided into 2 eukaryotic and one prokaryotic subgroup, phylogenetic tree, overview. They possess a classical Ser-His-Asp catalytic triad, in which the catalytic serine is exposed to solvent. Because cutinases lack the hydrophobic lid that covers the active site serine in true lipases, the cutinase active site is large enough to accommodate the high-molecular-weight substrate cutin, and some of them can also hydrolyse high-molecular-weight synthetic polyesters) [Chen 2013]; the enzyme possesses a classical Ser-His-Asp catalytic triad, in which the catalytic serine is exposed to solvent [Chen 2013]
Expression in Streptomyces badius: up-regulated (increased enzyme production in wild-type strain by induction with cutin, cutin hydrolysis monomers, and some lipids, e.g. apple cutin) [Chen 2013]
Localisation in Streptomyces badius: extracellular [Chen 2013]

Protein in Thermoactinomyces vulgaris: studied in [Chen 2013]
Natural substrates and products in Thermoactinomyces vulgaris: cutin + H2O -> cutin monomers [Chen 2013]; cutinases are capable of catalyzing esterification and transesterification [Chen 2013]
Substrates and products in Thermoactinomyces vulgaris: 4-nitrophenyl butyrate + H2O -> 4-nitrophenol + butyrate [Chen 2013]
Function in Thermoactinomyces vulgaris: evolution (cutinases are serine hydrolases that belong to the alpha/beta-hydrolase superfamily, which is divided into 2 eukaryotic and one prokaryotic subgroup, phylogenetic tree, overview. They possess a classical Ser-His-Asp catalytic triad, in which the catalytic serine is exposed to solvent. Because cutinases lack the hydrophobic lid that covers the active site serine in true lipases, the cutinase active site is large enough to accommodate the high-molecular-weight substrate cutin, and some of them can also hydrolyse high-molecular-weight synthetic polyesters) [Chen 2013]; the enzyme possesses a classical Ser-His-Asp catalytic triad, in which the catalytic serine is exposed to solvent [Chen 2013]
Expression in Thermoactinomyces vulgaris: up-regulated (increased enzyme production in wild-type strain by induction with cutin, cutin hydrolysis monomers, and some lipids, e.g. tomato peel) [Chen 2013]
Localisation in Thermoactinomyces vulgaris: extracellular [Chen 2013]

Protein in Pseudomonas mendocina: studied in [Chen 2013]
Natural substrates and products in Pseudomonas mendocina: cutin + H2O -> cutin monomers [Chen 2013]; cutinases are capable of catalyzing esterification and transesterification. The cuticle layer of a cotton fiber has a complicated composition that includes cutin, wax, pectin and protein, and both the wax and cutin can be hydrolysed by the cutinase [Chen 2013]
Function in Pseudomonas mendocina: evolution (cutinases are serine hydrolases that belong to the alpha/beta-hydrolase superfamily, which is divided into 2 eukaryotic and one prokaryotic subgroup, phylogenetic tree, overview. They possess a classical Ser-His-Asp catalytic triad, in which the catalytic serine is exposed to solvent. Because cutinases lack the hydrophobic lid that covers the active site serine in true lipases, the cutinase active site is large enough to accommodate the high-molecular-weight substrate cutin, and some of them can also hydrolyse high-molecular-weight synthetic polyesters) [Chen 2013]; the enzyme possesses a classical Ser-His-Asp catalytic triad, in which the catalytic serine is exposed to solvent [Chen 2013]
Localisation in Pseudomonas mendocina: extracellular [Chen 2013]
Application in Pseudomonas mendocina: cutinase combined with alkaline pectinase or xylanase, can improve the degradation of cotton seed coat during the cotton fabric bioscouring process [Chen 2013]

Protein in Burkholderia cepacia NRRL B 2320: studied in [Dutta 2014, Dutta 2013]
Substrates and products in Burkholderia cepacia NRRL B 2320: the enzyme catalyzes the synthesis of methyl esters of tributyrin, triolein, and soybean oil by transesterification, maximum conversion of 65% at optimal conditions of methanol to oil ratio of 1.5:1 and 2.5mg/ml enzyme [Dutta 2014]; 4-nitrophenyl butyrate + H2O -> 4-nitrophenol + butyrate (best 4-nitrophenyl ester substrate) [Dutta 2013]; 4-nitrophenyl caprylate + H2O -> 4-nitrophenol + caprylate [Dutta 2013]; 4-nitrophenyl palmitate + H2O -> 4-nitrophenol + palmitate (low activity) [Dutta 2013]; 4-nitrophenyl valerate + H2O -> 4-nitrophenol + valerate [Dutta 2013]; the enzyme prefers 4-nitrophenyl ester substrates with chain lengths of C4-C6, production and assay method optimization, overview [Dutta 2013]

Protein in Trichoderma harzianum T34: cut1 (A8QPD8) (T34) [Rubio 2008]
Substrates and products in Trichoderma harzianum T34: 4-nitrophenyl acetate + H2O -> 4-nitrophenol + acetate [Rubio 2008]; 4-nitrophenyl butyrate + H2O -> 4-nitrophenol + butyrate [Rubio 2008]; 4-nitrophenyl palmitate + H2O -> 4-nitrophenol + palmitate [Rubio 2008]; 4-nitrophenyl valerate + H2O -> 4-nitrophenol + pentanoate [Rubio 2008]; p-nitrophenyl valerate + H2O -> p-nitrophenol + pentanoate [Rubio 2008]

Protein in Fusarium graminearum: studied in [Skamnioti 2008]
Substrates and products in Fusarium graminearum: four cysteine residues pivotal to the formation of the two disulphide bridges and a highly conserved cut-1 motif (GYSQG) surrounding a cutinase active serine, but a less precise cut-2 motif, DxVCxG(ST)-(LIVMF)(3)-x(3)H, which carries the aspartate and histidine residues of the active site [Skamnioti 2008]
Function in Fusarium graminearum: physiological function (the organism contains 12 cutinases. High number of cutinases likely reflects its needs during post-invasion necrotrophic growth and overwintering as saprotrophic mycelia, and its ability to infect many different monocotyledonous genera asymptomatically) [Skamnioti 2008]
Subunits in Fusarium graminearum: x * 36400, calculated from sequence [Skamnioti 2008]
Molecular weight in Fusarium graminearum: 36400 Da (sequence analysis) [Skamnioti 2008]
Names used in Fusarium graminearum: cutinase [Skamnioti 2008]

Protein in Neurospora crassa: studied in [Skamnioti 2008]
Substrates and products in Neurospora crassa: four cysteine residues pivotal to the formation of the two disulphide bridges and a highly conserved cut-1 motif (GYSQG) surrounding a cutinase active serine, but a less precise cut-2 motif, DxVCxG(ST)-(LIVMF)(3)-x(3)H, which carries the aspartate and histidine residues of the active site [Skamnioti 2008]
Function in Neurospora crassa: physiological function (contains three cutinases, which show less than 80% sequence identity, indicating that they are duplicated and diverged before the emergence of the active repeat induced point mutation defence mechanism, and have been retained in the genome by virtue of their varying regulatory or functional diversity) [Skamnioti 2008]
Subunits in Neurospora crassa: x * 39200, calculated from sequence [Skamnioti 2008]
Molecular weight in Neurospora crassa: 39200 Da (sequence analysis) [Skamnioti 2008]
Names used in Neurospora crassa: cutinase [Skamnioti 2008]

Protein in Thermobifida fusca NRRL B-8184: cut_1 (G8GER6), cut2 (Q6A0I4) (cut_1 (G8GER6): gene Cut1; cut2 (Q6A0I4): gene cut2) [Hegde 2013]
Substrates and products in Thermobifida fusca NRRL B-8184: 4-nitrophenyl acetate + H2O -> 4-nitrophenol + acetate (high activity) [Hegde 2013]; 4-nitrophenyl butyrate + H2O -> 4-nitrophenol + butyrate (best 4-nitrophenyl ester substrate) [Hegde 2013]; 4-nitrophenyl decanoate + H2O -> 4-nitrophenol + decanoate [Hegde 2013]; 4-nitrophenyl octanoate + H2O -> 4-nitrophenol + octanoate [Hegde 2013]; 4-nitrophenyl valerate + H2O -> 4-nitrophenol + valerate [Hegde 2013]

Protein in Sirococcus conigenus VTT D-04989: S4VCH4 (gene ScCut1) [Nyyssoelae 2014]
Substrates and products in Sirococcus conigenus VTT D-04989: 4-nitrophenyl acetate + H2O -> 4-nitrophenol + acetate (high activity) [Nyyssoelae 2014]; 4-nitrophenyl butyrate + H2O -> 4-nitrophenol + butyrate [Nyyssoelae 2014]; 4-nitrophenyl hexanoate + H2O -> 4-nitrophenol + hexanoate [Nyyssoelae 2014]; 4-nitrophenyl propionate + H2O -> 4-nitrophenol + propionate (high activity) [Nyyssoelae 2014]; the enzyme prefers shorter (C2 to C3) fatty acid esters of 4-nitrophenol to longer ones, no or poor activity with 4-nitrophenyl esters substrates of C10-C18, overview. The enzyme also shows lipase activity with olive oil as substrate [Nyyssoelae 2014]

Protein in Pseudomonas aeruginosa / Streptomyces scabiei: studied in [Chen 2013]
Natural substrates and products in Pseudomonas aeruginosa / Streptomyces scabiei: cutin + H2O -> cutin monomers [Chen 2013]; cutinases are capable of catalyzing esterification and transesterification [Chen 2013]
Function in Pseudomonas aeruginosa / Streptomyces scabiei: evolution (cutinases are serine hydrolases that belong to the alpha/beta-hydrolase superfamily, which is divided into 2 eukaryotic and one prokaryotic subgroup, phylogenetic tree, overview. They possess a classical Ser-His-Asp catalytic triad, in which the catalytic serine is exposed to solvent. Because cutinases lack the hydrophobic lid that covers the active site serine in true lipases, the cutinase active site is large enough to accommodate the high-molecular-weight substrate cutin, and some of them can also hydrolyse high-molecular-weight synthetic polyesters) [Chen 2013]; the enzyme possesses a classical Ser-His-Asp catalytic triad, in which the catalytic serine is exposed to solvent [Chen 2013]
Localisation in Pseudomonas aeruginosa / Streptomyces scabiei: extracellular [Chen 2013]

Protein in Aspergillus nidulans ATCC 38163: cut2 (Q5AVY9) [Bermudez-Garcia 2017]
Substrates and products in Aspergillus nidulans ATCC 38163: 4-nitrophenyl acetate + H2O -> 4-nitrophenol + acetate [Bermudez-Garcia 2017]; 4-nitrophenyl butanoate + H2O -> 4-nitrophenol + butanoate (about 55% of the activity with 4-nitrophenyl acetate) [Bermudez-Garcia 2017]; 4-nitrophenyl myristate + H2O -> 4-nitrophenol + myristate (about 50% of the activity with 4-nitrophenyl acetate) [Bermudez-Garcia 2017]; 4-nitrophenyl palmitate + H2O -> 4-nitrophenol + palmitate (about 30% of the activity with 4-nitrophenyl acetate) [Bermudez-Garcia 2017]; enzyme preferably hydrolyzes short-chain length esters (C2-C4), but it also displays a slight affinity for long-chain length esters (C14-C18) [Bermudez-Garcia 2017]

Protein in Thermothielavioides terrestris CAU709: studied in [Xu 2015]
Substrates and products in Thermothielavioides terrestris CAU709: 4-nitrophenyl acetate + H2O -> 4-nitrophenol + acetate [Xu 2015]; 4-nitrophenyl butanoate + H2O -> 4-nitrophenol + butanoate [Xu 2015]; 4-nitrophenyl caproate + H2O -> 4-nitrophenol + caproate [Xu 2015]; tributyrin + H2O -> ? [Xu 2015]; tricaproin + H2O -> ? [Xu 2015]

Protein in Thermothelomyces thermophilus DSM 1799: MYCTH_2110987 (G2QH51) [Yang 2018]
Substrates and products in Thermothelomyces thermophilus DSM 1799: 4-nitrophenyl butanoate + H2O -> 4-nitrophenol + butanoate [Yang 2018]; 4-nitrophenyl pentanoate + H2O -> 4-nitrophenol + pentanoate (53% of the activity with 4-nitrophenyl butanoate) [Yang 2018]; 4-nitrophenyl propionate + H2O -> 4-nitrophenol + propionate (35% of the activity with 4-nitrophenyl butanoate) [Yang 2018]; cutin + H2O -> ? [Yang 2018]; poly(caprolactone) + H2O -> ? [Yang 2018]

Protein in Cryptococcus sp. (in: Fungi) S-2: CLE1 (Q874E9) (cutinase-like enzyme) [Chen 2013]
Natural substrates and products in Cryptococcus sp. (in: Fungi) S-2: cutin + H2O -> cutin monomers (cutinases perform their catalysis in two discrete steps, with a covalent intermediate that links the catalytic serine to the carbonyl group of the ester being hydrolyzed) [Chen 2013]; cutinases are capable of catalyzing esterification and transesterification [Chen 2013]
Substrates and products in Cryptococcus sp. (in: Fungi) S-2: 4-nitrophenyl palmitate + H2O -> 4-nitrophenol + palmitate [Chen 2013]; cutin + H2O -> cutin monomers [Chen 2013]

Protein in Bacillus sp. KY0701: studied in [Adiguezel 2017]
Substrates and products in Bacillus sp. KY0701: 4-nitrophenyl butanoate + H2O -> 4-nitrophenol + butanoate [Adiguezel 2017]
KM in Bacillus sp. KY0701: 0.72 mM for 4-nitrophenyl butanoate (pH not specified in the publication, temperature not specified in the publication) [Adiguezel 2017]
pH stability in Bacillus sp. KY0701: 5.5-9 [Adiguezel 2017]
Thermal stability in Bacillus sp. KY0701: 50-70 °C [Adiguezel 2017]

Protein in Aspergillus niger CBS 513.88: gene anig5 [Nyyssoelae 2013]
Natural substrates and products in Aspergillus niger CBS 513.88: cutin + H2O -> 16-hydroxyhexadecanoic acid + 10,16-dihydroxyhexadecanoic acid + 9,10,18-trihydroxyoctadecanoic acid (hydrolysis of tritiated apple cutin, and GC-MS analysis of the hydrolysis products, overview; product: major apple cutin monomers released by the action of cutinases, but no formation of 18-hydroxyoctadeca-9-enoic acid and 18-hydroxyoctadeca-9,12-dienoic acid) [Nyyssoelae 2013]; poly(caprolactone) + H2O -> ? [Nyyssoelae 2013]
Substrates and products in Aspergillus niger CBS 513.88: 4-nitrophenyl butyrate + H2O -> 4-nitrophenol + butyrate [Nyyssoelae 2013]

Protein in Verticillium dahliae: studied in [Gui 2018]
Function in Verticillium dahliae: physiological function (isoform CUT11 protein induces cell death and triggers defense responses in Nicotiana benthamiana, cotton, and tomato plants. CUT11 induces plant defense responses in Nicotiana benthamania in a BAK1 and SOBIR-dependent manner. The carbohydrate-binding module family 1 protein suppresses CUT11-induced cell death and other defense responses in Nicothiana benthamiana) [Gui 2018]
Localisation in Verticillium dahliae: extracellular [Gui 2018]
Names used in Verticillium dahliae: Cut11 [Gui 2018]

Protein in Aspergillus niger ATCC 10574: A0A0F6TMI2 (isoform Cut2) [Ahmed Al-Tammar 2016]
Substrates and products in Aspergillus niger ATCC 10574: 4-nitrophenyl butanoate + H2O -> 4-nitrophenol + butanoate [Ahmed Al-Tammar 2016]; poly(caprolactone) + H2O -> ? [Ahmed Al-Tammar 2016]; polyethylene terephthalate + H2O -> ? [Ahmed Al-Tammar 2016]

Protein in Botrytis cinerea Pser.: Fr.: Pser.: Fr. [Gindro 1999]
Natural substrates and products in Botrytis cinerea Pser.: Fr.: constitutive enzyme [Gindro 1999]
Substrates and products in Botrytis cinerea Pser.: Fr.: cutin + H2O -> ? [Gindro 1999]

Protein in Colletotrichum lindemuthianum: studied in [Rispoli 2008]
Source tissue in Colletotrichum lindemuthianum: spore [Rispoli 2008]
Names used in Colletotrichum lindemuthianum: cutinase [Rispoli 2008]

Protein in Saccharomonospora viridis AHK190: Cut190 (W0TJ64) [Miyakawa 2015, Numoto 2018]
Substrates and products in Saccharomonospora viridis AHK190: tributyrin + H2O -> butyric acid + 1,2-dibutyrylglycerol (about 85% of the activity with tricaproin, mutant S226P) [Miyakawa 2015]; tricaproin + H2O -> ? [Miyakawa 2015]

Protein in Aspergillus oryzae ATCC 42149: cutL1 (P52956) [Shirke 2016b, Aoyagi 2016]
Substrates and products in Aspergillus oryzae ATCC 42149: 4-nitrophenyl butyrate + H2O -> 4-nitrophenol + butyrate [Shirke 2016b]; poly(epsilon-caprolactone) + H2O -> ? [Shirke 2016b]

Protein in Aspergillus nidulans 15 / Aspergillus nidulans 20 / Aspergillus nidulans 211 / Aspergillus nidulans 35 / Aspergillus nidulans CECT / Fusarium decemcellulare / Fusarium verticillioides: studied in [Garcia-Lepe 1997]
Substrates and products in Aspergillus nidulans 15 / Aspergillus nidulans 20 / Aspergillus nidulans 211 / Aspergillus nidulans 35 / Aspergillus nidulans CECT / Fusarium decemcellulare / Fusarium verticillioides: cutin + H2O -> ? [Garcia-Lepe 1997]

Protein in Fusarium incarnatum: majus [Garcia-Lepe 1997]
Substrates and products in Fusarium incarnatum: cutin + H2O -> ? [Garcia-Lepe 1997]

Protein in Fusarium oxysporum f. sp. lycopersici 4287: lip1 (A6N6J6) [Rocha 2008]
Substrates and products in Fusarium oxysporum f. sp. lycopersici 4287: 4-nitrophenyl butyrate + H2O -> 4-nitrophenol + butyrate [Rocha 2008]

Protein in no activity in Saccharomycotina: studied in [Skamnioti 2008]
Names used in no activity in Saccharomycotina: cutinase [Skamnioti 2008]

References:
[Gindro 1999] Gindro, K.; Pezet, R. Purification and characterization of a 40.8-kDa cutinase in ungerminated conidia of Botrytis cinerea Pers.: Fr. (1999), FEMS Microbiol. Lett., 171, 239-243.
[Garcia-Lepe 1997] Garcia-Lepe, R.; Nuero, O.M.; Reyes, F.; Santamaria, F. Lipases in autolysed cultures of filamentous fungi (1997), Lett. Appl. Microbiol., 25, 127-130.
[Rispoli 2008] Rispoli, F.; Shah, V. Optimization of the media ingredients for cutinase production from Colleotrichum lindemuthianum using mixture design experiments (2008), Biotechnol. Prog., 24, 648-654.
[Rubio 2008] Rubio, M.B.; Cardoza, R.E.; Hermosa, R.; Gutierrez, S.; Monte, E. Cloning and characterization of the Thcut1 gene encoding a cutinase of Trichoderma harzianum T34 (2008), Curr. Genet., 54, 301-312.
[Rocha 2008] Rocha, A.L.; Di Pietro, A.; Ruiz-Roldan, C.; Roncero, M.I. Ctf1, a transcriptional activator of cutinase and lipase genes in Fusarium oxysporum is dispensable for virulence (2008), Mol. Plant Pathol., 9, 293-304.
[Skamnioti 2008] Skamnioti, P.; Furlong, R.; Gurr, S. Evolutionary history of the ancient cutinase family in five filamentous Ascomycetes reveals differential gene duplications and losses and in Magnaporthe grisea shows evidence of sub- and neo-functionalization (2008), New Phytol., 180, 711-721.
[Takahashi 2010] Takahashi, K.; Shimada, T.; Kondo, M.; Tamai, A.; Mori, M.; Nishimura, M.; Hara-Nishimura, I. Ectopic expression of an esterase, which is a candidate for the unidentified plant cutinase, causes cuticular defects in Arabidopsis thaliana (2010), Plant Cell Physiol., 51, 123-131.
[Herrero Acero 2011] Herrero Acero, E.; Ribitsch, D.; Steinkellner, G.; Gruber, K.; Greimel, K.; Eiteljoerg, I.; Trotscha, E.; Wei, R.; Zimmermann, W.; Zinn, M.; Cavaco-Paulo, A.; Freddi, G.; Schwab, H.; Guebitz, G. Enzymatic surface hydrolysis of PET: Effect of structural diversity on kinetic properties of cutinases from Thermobifida (2011), Macromolecules, 44, 4632-4640.
[Hegde 2013] Hegde, K.; Veeranki, V.D. Production optimization and characterization of recombinant cutinases from Thermobifida fusca sp. NRRL B-8184 (2013), Appl. Biochem. Biotechnol., 170, 654-675.
[Nyyssoelae 2014] Nyyssoelae, A.; Pihlajaniemi, V.; Haekkinen, M.; Kontkanen, H.; Saloheimo, M.; Nakari-Setaelae, T. Cloning and characterization of a novel acidic cutinase from Sirococcus conigenus (2014), Appl. Microbiol. Biotechnol., 98, 3639-3650.
[Chen 2013] Chen, S.; Su, L.; Chen, J.; Wu, J. Cutinase: characteristics, preparation, and application (2013), Biotechnol. Adv., 31, 1754-1767.
[Herrero Acero 2013] Herrero Acero, E.; Ribitsch, D.; Dellacher, A.; Zitzenbacher, S.; Marold, A.; Steinkellner, G.; Gruber, K.; Schwab, H.; Guebitz, G.M. Surface engineering of a cutinase from Thermobifida cellulosilytica for improved polyester hydrolysis (2013), Biotechnol. Bioeng., 110, 2581-2590.
[Dutta 2014] Dutta, K.; Hegde, K.; Dasu, V. Synthesis of methyl esters by transesterification catalyzed by cutinase from Pseudomonas cepacia NRRL B 2320 and kinetic analysis (2014), Curr. Trends Biotechnol. Pharm., 8, 1-10.
[Nyyssoelae 2013] Nyyssoelae, A.; Pihlajaniemi, V.; Jaervinen, R.; Mikander, S.; Kontkanen, H.; Kruus, K.; Kallio, H.; Buchert, J. Screening of microbes for novel acidic cutinases and cloning and expression of an acidic cutinase from Aspergillus niger CBS 513.88 (2013), Enzyme Microb. Technol., 52, 272-278.
[Dutta 2013] Dutta, K.; Krishnamoorthy, H.; Venkata Dasu, V. Novel cutinase from Pseudomonas cepacia NRRL B 2320: purification, characterization and identification of cutinase encoding genes (2013), J. Gen. Appl. Microbiol., 59, 171-184.
[Bermudez-Garcia 2017] Bermudez-Garcia, E.; Pena-Montes, C.; Castro-Rodriguez, J.A.; Gonzalez-Canto, A.; Navarro-Ocana, A.; Farres, A. ANCUT2, a thermo-alkaline cutinase from Aspergillus nidulans and its potential applications (2017), Appl. Biochem. Biotechnol., 182, 1014-1036 .
[Miyakawa 2015] Miyakawa, T.; Mizushima, H.; Ohtsuka, J.; Oda, M.; Kawai, F.; Tanokura, M. Structural basis for the Ca2+-enhanced thermostability and activity of PET-degrading cutinase-like enzyme from Saccharomonospora viridis AHK190 (2015), Appl. Microbiol. Biotechnol., 99, 4297-4307 .
[Numoto 2018] Numoto, N.; Kamiya, N.; Bekker, G.J.; Yamagami, Y.; Inaba, S.; Ishii, K.; Uchiyama, S.; Kawai, F.; Ito, N.; Oda, M. Structural dynamics of the PET-degrading cutinase-like enzyme from Saccharomonospora viridis AHK190 in substrate-bound states elucidates the Ca2+-driven catalytic cycle (2018), Biochemistry, 57, 5289-5300 .
[Xu 2015] Xu, H.; Yan, Q.; Duan, X.; Yang, S.; Jiang, Z. Characterization of an acidic cold-adapted cutinase from Thielavia terrestris and its application in flavor ester synthesis (2015), Food Chem., 188, 439-445 .
[Gui 2018] Gui, Y.J.; Zhang, W.Q.; Zhang, D.D.; Zhou, L.; Short, D.P.G.; Wang, J.; Ma, X.F.; Li, T.G.; Kong, Z.Q.; Wang, B.L.; Wang, D.; Li, N.Y.; Subbarao, K.V.; Chen, J.Y.; Dai, X.F. A Verticillium dahliae extracellular cutinase modulates plant immune responses (2018), Mol. Plant Microbe Interact., 31, 260-273 .
[Ahmed Al-Tammar 2016] Ahmed Al-Tammar, K.; Omar, O.; Abdul Murad, A.; Abu Bakar, F. Expression and characterization of a cutinase (AnCUT2) from Aspergillus niger (2016), Open Life Sci., 11, 29-38 .
[Adiguezel 2017] Adiguezel, A.O.; Tuncer, M. Purification and characterization of cutinase from Bacillus sp. KY0701 isolated from plastic wastes (2017), Prep. Biochem. Biotechnol., 47, 925-933 .
[Yang 2018] Yang, S.; Liu, M.; Long, L.; Zhang, R.; Ding, S. Characterization of a cutinase from Myceliophthora thermophila and its application in polyester hydrolysis and deinking process (2018), Process Biochem., 66, 106-112 .
[Shirke 2016b] Shirke, A.N.; Basore, D.; Butterfoss, G.L.; Bonneau, R.; Bystroff, C.; Gross, R.A. Toward rational thermostabilization of Aspergillus oryzae cutinase Insights into catalytic and structural stability (2016), Proteins, 84, 60-72 .
[Aoyagi 2016] Aoyagi, H.; Katakura, Y.; Iwasaki, A. Production of secretory cutinase by recombinant Saccharomyces cerevisiae protoplasts (2016), SpringerPlus, 5, 1-6 .